# HDAC1-associated protein complex

Organism: Homo sapiens
Source: CORUM
Purification: anti bait coimmunoprecipitation; anti tag coimmunoprecipitation
Reference: PMID 11102443

Subunits (9):
- CHD3 (chromodomain helicase DNA binding protein 3): Chromodomain-helicase-DNA-binding protein 3
- HDAC1 (histone deacetylase 1): Histone deacetylase 1
- KDM1A (lysine demethylase 1A): Lysine-specific histone demethylase 1A
- MBD2 (methyl-CpG binding domain protein 2): Methyl-CpG-binding domain protein 2
- MBD3 (methyl-CpG binding domain protein 3): Methyl-CpG-binding domain protein 3
- MTA2 (metastasis associated 1 family member 2): Metastasis-associated protein MTA2
- RBBP4 (RB binding protein 4, chromatin remodeling factor): Histone-binding protein RBBP4
- RBBP7 (RB binding protein 7, chromatin remodeling factor): Histone-binding protein RBBP7
- RCOR1 (REST corepressor 1): REST corepressor 1

Functions: DNA binding; histone deacetylase activity; nucleus; DNA topological change; negative regulation of DNA-templated transcription; chromosome organization
